Pathway: phosphatidylcholine biosynthesis
Organism: Vanderwaltozyma polyspora (strain ATCC 22028 / DSM 70294 / BCRC 21397 / CBS 2163 / NBRC 10782 / NRRL Y-8283 / UCD 57-17) (Kluyveromyces polysporus)

Class: Phospholipid metabolism

Member: Phosphatidylethanolamine N-methyltransferase 1, gene CHO2-1, UniProt A7TNI7, EC 2.1.1.17
  a 1,2-diacyl-sn-glycero-3-phosphoethanolamine + S-adenosyl-L-methionine = a 1,2-diacyl-sn-glycero-3-phospho-N-methylethanolamine + S-adenosyl-L-homocysteine + H(+) [RHEA:11164]
  Location: Endoplasmic reticulum membrane; Multi-pass membrane protein
  Function: Catalyzes the first step of the methylation pathway of phosphatidylcholine biosynthesis, the SAM-dependent methylation of phosphatidylethanolamine (PE) to phosphatidylmonomethylethanolamine (PMME).
  Evidence for the pathway: by sequence model
Member: Phosphatidylethanolamine N-methyltransferase 2, gene CHO2-2, UniProt A7TLA7, EC 2.1.1.17
  a 1,2-diacyl-sn-glycero-3-phosphoethanolamine + S-adenosyl-L-methionine = a 1,2-diacyl-sn-glycero-3-phospho-N-methylethanolamine + S-adenosyl-L-homocysteine + H(+) [RHEA:11164]
  Location: Endoplasmic reticulum membrane; Multi-pass membrane protein
  Function: Catalyzes the first step of the methylation pathway of phosphatidylcholine biosynthesis, the SAM-dependent methylation of phosphatidylethanolamine (PE) to phosphatidylmonomethylethanolamine (PMME).
  Evidence for the pathway: by sequence model
